Tryptophan biosynthesis in Acetobacter tropicalis
Subsystem of Ankrah2021 - Genome scale metabolic model of Drosophila gut microbe Acetobacter tropicalis (BioModels MODEL2002040004), a genome-scale metabolic model of Acetobacter tropicalis. It holds 8 reactions and 9 genes.

reaction | equation | compartment | EC | gene rule | PMID
ANS2: Anthranilate synthase 2 | chorismate + Ammonium -> Anthranilate + H2O + H+ + Pyruvate | cytoplasm | 4.1.3.27 | (AtDm6_3032 and AtDm6_3031) or AtDm6_1235 or AtDm6_3613 | -
ANPRT: Anthranilate phosphoribosyltransferase | Anthranilate + 5-Phospho-alpha-D-ribose 1-diphosphate -> Diphosphate + N-(5-Phospho-D-ribosyl)anthranilate | cytoplasm | 2.4.2.18 | AtDm6_3031 | -
PRAIi: Phosphoribosylanthranilate isomerase (irreversible) | N-(5-Phospho-D-ribosyl)anthranilate -> 1-(2-Carboxyphenylamino)-1-deoxy-D-ribulose 5-phosphate | cytoplasm | 5.3.1.24 | AtDm6_1889 | -
IGPS: Indole-3-glycerol-phosphate synthase | 1-(2-Carboxyphenylamino)-1-deoxy-D-ribulose 5-phosphate + H+ -> C-(3-Indolyl)-glycerol 3-phosphate + CO2 + H2O | cytoplasm | 4.1.1.48 | AtDm6_3029 | -
TRPS1: Tryptophan synthase (indoleglycerol phosphate) | C-(3-Indolyl)-glycerol 3-phosphate + L-Serine -> Glyceraldehyde 3-phosphate + H2O + L-Tryptophan | cytoplasm | 4.2.1.20 | (AtDm6_0036 and AtDm6_0037) or AtDm6_2085 | -
TRPS3r | C-(3-Indolyl)-glycerol 3-phosphate <-> Glyceraldehyde 3-phosphate + Indole | cytoplasm | 4.2.1.20 | (AtDm6_0036 and AtDm6_0037) or AtDm6_2085 | -
TRPS2: Tryptophan synthase (indole) | Indole + L-Serine -> H2O + L-Tryptophan | cytoplasm | 4.2.1.20 | (AtDm6_0036 and AtDm6_0037) or AtDm6_2085 | -
ANS: Anthranilate synthase | chorismate + L-Glutamine -> Anthranilate + L-Glutamate + H+ + Pyruvate | cytoplasm | 4.1.3.27 | (AtDm6_3032 and AtDm6_3031) or AtDm6_1235 or AtDm6_3613 | -

Genes: AtDm6_3032, AtDm6_3031, AtDm6_1235, AtDm6_3613, AtDm6_1889, AtDm6_3029, AtDm6_0036, AtDm6_0037, AtDm6_2085